Candidate Homo sapiens genes, from OCR of the figure and alias matching: STAT6, VDR, STAT3, RHOA, MYC, BRD4, ATM

Caption: Molecular mechanisms of the JAK-STAT pathway in CRC cell proliferation, apoptosis, migration, and invasion. The JAK-STAT signaling pathway plays a pivotal role in promoting CRC cell proliferation, apoptosis resistance, migration, and invasion through interactions with various oncogenic molecules. For instance, circSPARC functions as a miR-485-3p sponge, leading to the upregulation of JAK2 and subsequent phosphorylation of STAT3, which enhances cell viability and invasiveness. BRD4, via IKK-α phosphorylation, interacts with STAT3 to facilitate DNA damage repair and tumor progression. Inflammatory cytokines such as IL-6 and NF-κB further activate STAT3, driving cancer cell survival and metastasis. Additionally, APC mutations fuel JAK-STAT signaling through the Wnt/MYC pathway, while VDR deficiency and gut microbiota dysbiosis amplify JAK2-STAT3 hyperactivation, further contributing to CRC development. Furthermore, molecules like progranulin, ∆133p53, and RhoA reinforce STAT3 signaling, driving CRC progression and promoting resistance to apoptosis
Paper: Targeting the JAK-STAT pathway in colorectal cancer: mechanisms, clinical implications, and therapeutic potential. Penghui Li, et al. Front Cell Dev Biol. 2024;12(NA). PMC11628519, F3
Pathway figure: Molecular mechanisms of the JAK-STAT pathway in CRC cell proliferation, apoptosis, migration, and invasion
